# C1b-C7x:*-O7x:C1c+O1a-C1y+O6a; O1a-O7x:*-C7x:C1b-C1x
KEGG reaction class RC03052 (atom-type changes at the reaction centre, the different atoms and the matched atoms)

Substrate-product pairs:
- Matairesinol / Secoisolariciresinol

Reactions:
- Secoisolariciresinol + 2 NAD+ <=> Matairesinol + 2 NADH + 2 H+ (R10129)

Pathways:
- Biosynthesis of various plant secondary metabolites (rn00999)
- Metabolic pathways (rn01100)
- Biosynthesis of secondary metabolites (rn01110)

Orthologs:
- secoisolariciresinol dehydrogenase [EC:1.1.1.331] (K19650)
